# LY6G6C
Organism: Homo sapiens
Protein name: Lymphocyte antigen 6 complex locus protein G6c

Ligands in cell-cell communication lists:
- C1orf200: listed by Ramilowski 2015, iTALK; putative
- PIK3CD-AS1 (Putative uncharacterized protein PIK3CD-AS1): listed by LRdb, OmniPath ligrecextra